The lymphocte-specific gene (A) or urine peptide (B) markers
A diagnostic algorithm combining clinical and molecular data distinguishes Kawasaki disease from other febrile illnesses. Xuefeng B Ling, et al. BMC Med. 2011;9:130-130. PMC3251532, F5

Pathway analysis of the lymphocte-specific gene (A) or urine peptide (B) markers. Data mining software (Ingenuity Systems, http://www.ingenuity.com, Redwood City, CA) was used with differentially (KD vs FC) expressed genes or peptides to identify gene ontology groups and relevant canonical signaling pathways. The intensity of the node color indicates the degree of up- (red) or down- (green) regulation in KD. Nodes are displayed using shapes that represent the functional classes of the gene products, and different line types represent various relationships. Relationships are primarily due to co-expression. Abbreviations: FC, febrile controls; KD, Kawasaki disease.

Candidate Homo sapiens genes, from OCR of the figure and alias matching: UCN, PTPRCAP, MRAS, ABCC1, PRKACA, NEDE, HCCS, CCND2, NBN, ZNF107
